One subsystem of iECABU_c1320, a genome-scale metabolic model of Escherichia coli ABU 83972: 1 reaction and 1 gene.

1. Deoxyadenylate kinase, EC 2.7.4.11, 2.7.4.13, 2.7.4.3
   ATP + DAMP ⇌ ADP + DADP  (cytosol)
   Genes: adk

Subsystem: purine metabolism